L-threonine degradation via oxydo-reductase pathway in Stenotrophomonas maltophilia (strain K279a)

Class: Amino-acid degradation

Sub-pathway: glycine from L-threonine
Step 1 of 2: L-threonine 3-dehydrogenase, gene tdh (Smlt0961), UniProt B2FQN4, EC 1.1.1.103
  L-threonine + NAD(+) = (2S)-2-amino-3-oxobutanoate + NADH + H(+) [RHEA:13161]
  Cofactors: Zn(2+)
  Location: Cytoplasm
  Evidence for the pathway: by sequence model
